Operon: ryhB
Organism: Escherichia coli K-12 MG1655
Source: RegulonDB 14.5
Location: 3580922-3581016, reverse strand
Promoter sequences: the transcription start is the capital letter

Genes in order:
1. ryhB (b4451): small regulatory RNA RyhB

Transcription units:
- ryhB, from promoter yhhXp5 (sigma70), start 0 from ryhB, sequence aatgcatttttttgcaaaaagtgttggacaagtgcgaatgagaatgattattattgtctcGcgatcaggaagaccctcgcg; repressed by [2Fe-2S] cluster. Strong evidence, PMID 11448770, 31540875.
